Compound: alpha-Cyperone
KEGG compound C17090

[Properties]
* Formula: C15H22O
* Exact mass: 218.1671
* Mol weight: 218.33

[Cross-references]
* CAS: 473-08-5
* PubChem: 96023565
* ChEBI: 80919
* NIKKAJI: J438.375C
